Organism: Arabidopsis thaliana
Source: ATRM (Arabidopsis Transcriptional Regulatory Map)

Activated targets (2):
- AT3G11980, methionine synthase 2: PMID 17727613, 18397379
- MS1 (AT5G22260), RING/FYVE/PHD zinc finger superfamily protein: PMID 17727613

Regulon: AT5G56110 regulon
Regulator gene: myb domain protein 103
